MNXR153264: Coprogen(Fe(III)) reductase

Reaction: 2 desferricoprogen + 2 Fe(2+) + riboflavin = 3 H(+) + 2 Coprogen + 4a,5-dihydroriboflavin
Mass and charge balanced.

The same reaction in each source database:
- BiGG CPGNR3 (Coprogen(Fe(III)) reductase): 2 Coprogen unloaded (no Fe(III)) + 2 Fe2+ mitochondria + 2 H+ + Riboflavin C17H20N4O6 = 2 Coprogen + Reduced riboflavin
